yfmB to fecC operon
Bacillus subtilis 168, SubtiWiki

Genes in order:
1. yfmB (BSU_07530): unknown
2. fecC (BSU_07520): iron/ citrate ABC transporter (binding protein)

Repressed by: fur
Additional members of the walr bindome: walR
